MNXR116629: reaction in the MetaNetX namespace

Reaction: norspermidine-2,3-dihydroxybenzoate + a holo-[VibB aryl-carrier protein] + H(+) = norspermidine + a 2,3-dihydroxybenzoyl-[VibB]
Mass and charge balanced.
Compounds:
- norspermidine-2,3-dihydroxybenzoate (MNXM12484; metacycM:CPD-11950), C13H23N3O3, charge 2, SMILES [NH3+]CCC[NH2+]CCCNC(=O)C1=C(O)C(O)=CC=C1
- a holo-[VibB aryl-carrier protein] (MNXM147011; metacycM:holo-VibB), C14H25N3O8PS*2, charge -1, SMILES [*]N[C@@H](COP(=O)([O-])OCC(C)(C)[C@@H](O)C(=O)NCCC(=O)NCCS)C([*])=O
- H(+) (MNXM1; mnx:PROTON), H, charge 1, SMILES [H+]
- norspermidine (MNXM2217; chebi:57920), C6H20N3, charge 3, SMILES [NH3+]CCC[NH2+]CCC[NH3+]
- a 2,3-dihydroxybenzoyl-[VibB] (MNXM8040; metacycM:CPD-11951), C21H29N3O11PS*2, charge -1, SMILES [*]N[C@@H](COP(=O)([O-])OCC(C)(C)[C@@H](O)C(=O)NCCC(=O)NCCSC(=O)C1=C(O)C(O)=CC=C1)C([*])=O

The same reaction in each source database:
- MetaCyc RXN-10990: a 2,3-dihydroxybenzoyl-[VibB] + norspermidine => norspermidine-2,3-dihydroxybenzoate + a holo-[VibB aryl-carrier protein] + H+
